Regulon: GlnR regulon
Organism: Streptococcus gallolyticus UCN34
Source: RegPrecise 3
Regulator type: Transcription factor
Regulation mode: repressor
Size: 15 genes in 7 operons
Method: comparative genomics reconstruction; positions are relative to the first gene's start codon
Biological process: Nitrogen assimilation
Effector: Phosphorylated NtrB, signal histidine kinase
Regulator family: MerR
Regulator locus tag: GALLO_1993
Regulog: GlnR - Streptococcaceae

Regulated operons:
- nrgA-nrgB. Site: ATGTTATATTATCTAACAT at -101 (score 6.3). Genes: nrgA (GALLO_1749): Ammonium transporter; nrgB (GALLO_1748): Nitrogen regulatory protein PII.
- gdhA. Site: ATGTTATATTTTGTGACAT at -142 (score 5.9). Genes: gdhA (GALLO_1293): Glutamate dehydrogenase, NADP-specific (EC 1.4.1.4).
- citB-citZ-icd. Site: ATGTTATAAAATCTAACAT at -99 (score 6.3). Genes: citB (GALLO_0707): Aconitate hydratase (EC 4.2.1.3); citZ (GALLO_0708): Citrate synthase (EC 2.3.3.1); icd (GALLO_0709): Isocitrate dehydrogenase [NADP] (EC 1.1.1.42).
- glnR-glnA. Site: ATGTCATATTTTCTTACAT at -75 (score 5.8). Genes: glnR (GALLO_1993): Nitrogen metabolism transcriptional regulator GlnR, MerR family; glnA (GALLO_1992): Glutamine synthetase type I (EC 6.3.1.2).
- asnA. Site: ATGTAAGGTTTTCTAACAT at -184 (score 5.7). Genes: asnA (GALLO_0534): Aspartate--ammonia ligase (EC 6.3.1.1).
- glnP-glnQ. Site: ATGTTAGGTTTTCTAACAT at -93 (score 5.9). Genes: glnP (GALLO_1405): Glutamine ABC transporter, permease and substrate-binding protein; glnQ (GALLO_1406): Glutamine ABC transporter, ATP-binding protein.
- gluQ-gluH-gluM-gluP. Site: ATGTAAGATTATCTGACAA at -49 (score 5.6). Genes: gluQ (GALLO_1555): Glutamate ABC transporter, ATP-binding protein; gluH (GALLO_1556): Glutamate ABC transporter, substrate-binding protein; gluM (GALLO_1557): Glutamate ABC transporter, permease protein 1; gluP (GALLO_1558): Glutamate ABC transporter, permease protein 2.
